Equation: histamine + L-glutamate + ATP = N(alpha)-gamma-L-glutamylhistamine + ADP + phosphate + H(+)
Left side:
- histamine [histaminium]: CHEBI:58432; formula C5H10N3, charge 1; SMILES [NH3+]CCc1c[nH]cn1
- L-glutamate [L-glutamate(1−)]: CHEBI:29985; formula C5H8NO4, charge -1; SMILES [NH3+][C@@H](CCC(=O)[O-])C(=O)[O-]
- ATP [ATP(4−)]: CHEBI:30616; formula C10H12N5O13P3, charge -4; SMILES Nc1ncnc2c1ncn2[C@@H]1O[C@H](COP(=O)([O-])OP(=O)([O-])OP(=O)([O-])[O-])[C@@H](O)[C@H]1O
Right side:
- N(alpha)-gamma-L-glutamylhistamine [Nα-γ-L-glutamylhistamine zwitterion]: CHEBI:58631; formula C10H16N4O3, charge 0; SMILES [NH3+][C@@H](CCC(=O)NCCc1c[nH]cn1)C(=O)[O-]
- ADP [ADP(3−)]: CHEBI:456216; formula C10H12N5O10P2, charge -3; SMILES Nc1ncnc2c1ncn2[C@@H]1O[C@H](COP(=O)([O-])OP(=O)([O-])[O-])[C@@H](O)[C@H]1O
- phosphate [hydrogenphosphate]: CHEBI:43474; formula HO4P, charge -2; SMILES O=P([O-])([O-])O
- H(+) [hydron]: CHEBI:15378; formula H, charge 1; SMILES [H+]
Reaction SMILES (left to right): [NH3+]CCC1=CNC=N1.[NH3+][C@@H](CCC(=O)[O-])C(=O)[O-].NC1=NC=NC2=C1N=CN2[C@@H]1O[C@H](COP(=O)([O-])OP(=O)([O-])OP(=O)([O-])[O-])[C@@H](O)[C@H]1O>>[NH3+][C@@H](CCC(=O)NCCC1=CNC=N1)C(=O)[O-].NC1=NC=NC2=C1N=CN2[C@@H]1O[C@H](COP(=O)([O-])OP(=O)([O-])[O-])[C@@H](O)[C@H]1O.O=P([O-])([O-])O.[H+]
Status: approved, chemically balanced.

Literature: PMID:6125565

Enzyme classification: EC 6.3.2.18, gamma-glutamylhistamine synthase
Gene Ontology function: GO:0047914 gamma-glutamylhistamine synthase activity
Cross-references: MetaCyc GAMMA-GLUTAMYLHISTAMINE-SYNTHASE-RXN
Rhea entry RHEA:18881.
